2-hydroxy-2-methylpropanal (cpd34249) in ModelSEED biochemistry

formula C4H8O2, charge 0, mass 88.106; SMILES CC(C)(O)C=O; InChIKey HNVAGBIANFAIIL-UHFFFAOYSA-N

Synonyms: 2-Hydroxy-2-methylpropionaldehyde; 2-hydroxyisobutyraldehyde

MetaCyc CPD-19037; ChEBI 131846

Formed in:
- NAD + 2-methyl-1,2-propanediol <=> NADH + H+ + 2-hydroxy-2-methylpropanal (rxn43568, EC 1.1.1.400)
Consumed in:
- H2O + NAD + 2-hydroxy-2-methylpropanal => NADH + 2 H+ + 2-hydroxy-2-methylpropanoate (rxn45916, EC 1.2.1.98)